EC 2.1.1.85: protein-histidine N-methyltransferase

Reaction catalysed:
- L-histidyl-[protein] + S-adenosyl-L-methionine = N(tele)-methyl-L-histidyl-[protein] + S-adenosyl-L-homocysteine + H(+)
Other names: protein methylase IV
Comments:
- Highly specific for histidine residues, for example, in actin.
Class: Transferases (EC 2.-.-.-) > Transferring one-carbon groups (EC 2.1.-.-) > Methyltransferases (EC 2.1.1.-)
Rhea reactions: L-histidyl-[protein] + S-adenosyl-L-methionine = N(tele)-methyl-L-histidyl-[protein] + S-adenosyl-L-homocysteine + H(+) (RHEA:19369)

Swiss-Prot proteins (22 in 19 organisms):
- Aspergillus nidulans (strain FGSC A4 / ATCC 38163 / CBS 112.46 / NRRL 194 / M139) (Emericella nidulans): nhmT (Q5B467)
- Bos taurus (Bovine): METTL18 (Q2KIJ2)
- Callithrix jacchus (White-tufted-ear marmoset) (Simia Jacchus): SETD3 (B0VX69)
- Canis lupus familiaris (Dog) (Canis familiaris): SETD3 (E2RBS6)
- Danio rerio (Zebrafish) (Brachydanio rerio): setd3 (Q7SXS7)
- Dasypus novemcinctus (Nine-banded armadillo): SETD3 (C1FXW2)
- Dictyostelium discoideum (Social amoeba): DDB_G0270580 (Q55DL2)
- Drosophila melanogaster (Fruit fly): Setd3 (Q9W3U1)
- Gallus gallus (Chicken): SETD3 (Q5ZML9)
- Homo sapiens (Human): METTL18 (O95568), SETD3 (Q86TU7)
- Mus musculus (Mouse): Mettl18 (Q9CZ09), Setd3 (Q91WC0)
- Otolemur garnettii (Small-eared galago) (Garnett's greater bushbaby): SETD3 (B5FW36)
- Papio anubis (Olive baboon): SETD3 (A9X1D0)
- Plecturocebus moloch (Dusky titi monkey) (Callicebus moloch): SETD3 (B1MTJ4)
- Rattus norvegicus (Rat): Mettl18 (Q4KM84), Setd3 (G3V6U9)
- Rhinolophus ferrumequinum (Greater horseshoe bat): SETD3 (B2KI88)
- Saccharomyces cerevisiae (strain ATCC 204508 / S288c) (Baker's yeast): HPM1 (P40481)
- Schizosaccharomyces pombe (strain 972 / ATCC 24843) (Fission yeast): SPAC1071.05 (Q9UTQ8)
- Xenopus tropicalis (Western clawed frog) (Silurana tropicalis): setd3 (B7ZUF3)
